Foxo4 (forkhead box O4)
Mus musculus, TRRUST v2

Content: regulatory links found by sentence-based text mining and checked by hand

Activated targets (2):
- Gadd45a (growth arrest and DNA-damage-inducible 45 alpha): PMID 12048180
- Rbl2 (RB transcriptional corepressor like 2): PMID 11884591

Repressed targets (3):
- Anxa8 (annexin A8): PMID 19376120
- Ccnd1 (cyclin D1): PMID 12391153
- Ccnd2 (cyclin D2): PMID 12391153

Targets, direction not stated (2):
- Bcl2l11 (BCL2 like 11): PMID 21858169
- Ppargc1a (peroxisome proliferative activated receptor, gamma, coactivator 1 alpha): PMID 17390079
